Reaction: 2-Isopropylmaleate (MNXM1368660) + H2O (WATER) = (2S)-2-isopropylmalate (MNXM730929)
Mass and charge balanced.

The same reaction in each source database:
- BiGG: H2O H2O + 2-Isopropylmaleate = 3-Carboxy-3-hydroxy-4-methylpentanoate
- BiGG: 3-Carboxy-3-hydroxy-4-methylpentanoate = 2-Isopropylmaleate + H2O H2O

Names: 2-Isopropylmalate hydro-lyase; 2-isopropylmalate hydratase; 3-isopropylmalate dehydratase
EC numbers: 4.2.1.33 (3-isopropylmalate dehydratase)
Source identifiers: BiGG IMPHL_1_h, BiGG IPPMIb
MetaNetX MNXR195471
